SNU13 (NHP2 non-histone chromosome protein 2-like 1 (S. cerevisiae))
Signalling relations curated in SPIKE. Organism: Homo sapiens.

Member of: U6 snRNP (complex); U4 snRNP (complex); U5 snRNP (complex)
Interacts with: RBM10 (IP) [PMID 16169070, 16713569]; GTF3C1 (IP) [PMID 16169070]; EPB41 (Y2H) [PMID 17145710, 17353931]; POLA2 (IP) [PMID 16169070]; RAD17 (IP) [PMID 16189514]; LRIF1 (Y2H) [PMID 16169070]; TRAF6 (Y2H) [PMID 17145710, 17353931]; RIF1 (Y2H) [PMID 17145710]; CDKN2C (IP) [PMID 16169070]; XRCC6 (IP) [PMID 16169070]